Automatic matches of the figure's words to Homo sapiens gene names (unchecked): COMT, DDC, RHOA, DCC, FYN, CDC42, RGMA, LRIG2, CLOCK, BMAL1, CXCR4, CXCL12, ROBO2, SLIT2, ROBO3, RHOD, SEMA3A, NRP1, FES, MC2R, MRAP, SEMA7A, AGT, CYP11B1, SP1, CYP17A1, PBX1, STAR, SHH, ILK, F3, WNT5A, RYK, PDK1, LDLR, BMP7, CYP11A1

Caption: Circuit diagrams illustrating the three most relevant pathways influenced by miR-128–3p. These include dopaminergic synapse, cortisol synthesis, and axon guidance. These pathways are central to neuropsychiatric disorders, such as mood regulation and neurodegeneration. Each diagram shows the genes targeted by miR-128–3p in red, underscoring its potential role in modulating signaling pathways critical for neuronal function and dysfunction in the brain
Paper: MicroRNA-128–3p as a promising target in neuropsychiatric disorders: From epigenetics to pharmacological intervention. Anuj K. Verma, et al. Biomed Pharmacother. 2025 Oct;191(NA). PMC12478519, F8
Pathway figure: Circuit diagrams illustrating the three most relevant pathways influenced by miR-128–3p
